kynurenate-7,8-dihydrodiol dehydrogenase
Rhea reaction RHEA:22248

Enzyme classification: EC 1.3.1.18, kynurenate-7,8-dihydrodiol dehydrogenase
Equation: 7,8-dihydro-7,8-dihydroxykynurenate + NAD(+) = 7,8-dihydroxykynurenate + NADH + H(+)
Left side:
- 7,8-dihydro-7,8-dihydroxykynurenate: CHEBI:58015; formula C10H8NO5, charge -1; SMILES O=C([O-])c1cc(O)c2c(n1)C(O)C(O)C=C2
- NAD(+) [NAD(1−)]: CHEBI:57540; formula C21H26N7O14P2, charge -1; SMILES NC(=O)c1ccc[n+]([C@@H]2O[C@H](COP(=O)([O-])OP(=O)([O-])OC[C@H]3O[C@@H](n4cnc5c(N)ncnc54)[C@H](O)[C@@H]3O)[C@@H](O)[C@H]2O)c1
Right side:
- 7,8-dihydroxykynurenate: CHEBI:58171; formula C10H6NO5, charge -1; SMILES O=C([O-])c1cc(O)c2ccc(O)c(O)c2n1
- NADH [NADH(2−)]: CHEBI:57945; formula C21H27N7O14P2, charge -2; SMILES NC(=O)C1=CN([C@@H]2O[C@H](COP(=O)([O-])OP(=O)([O-])OC[C@H]3O[C@@H](n4cnc5c(N)ncnc54)[C@H](O)[C@@H]3O)[C@@H](O)[C@H]2O)C=CC1
- H(+) [hydron]: CHEBI:15378; formula H, charge 1; SMILES [H+]
Reaction SMILES (left to right): O=C([O-])C1=CC(O)=C2C=CC(O)C(O)C2=N1.NC(=O)C1=CC=C[N+]([C@@H]2O[C@H](COP(=O)([O-])OP(=O)([O-])OC[C@H]3O[C@@H](N4C=NC5=C4N=CN=C5N)[C@H](O)[C@@H]3O)[C@@H](O)[C@H]2O)=C1>>O=C([O-])C1=NC2=C(C=CC(O)=C2O)C(O)=C1.NC(=O)C1=CN([C@@H]2O[C@H](COP(=O)([O-])OP(=O)([O-])OC[C@H]3O[C@@H](N4C=NC5=C4N=CN=C5N)[C@H](O)[C@@H]3O)[C@@H](O)[C@H]2O)C=CC1.[H+]
Status: approved, chemically balanced.
Gene Ontology function: GO:0047114 kynurenate-7,8-dihydrodiol dehydrogenase activity
Cross-references: MetaCyc 1.3.1.18-RXN; KEGG R03251

Literature: PMID:13984873
